Organism: Homo sapiens
Source: miRTarBase
Content: experimentally tested microRNA to target interactions; genes are those of the organism named

Repressed targets with strong evidence (4):
- HK2 (hexokinase 2): Immunoprecipitaion (IP), Luciferase reporter assay, qRT-PCR, Western blotting; PMID 34257820
- ITGA3 (integrin subunit alpha 3): Luciferase reporter assay, qRT-PCR, Western blot; PMID 28324890
- KDM6A (lysine demethylase 6A): Immunoprecipitaion (IP), Luciferase reporter assay, qRT-PCR, Western blotting (site gcAAACAUCUUACAGACUACUGa); PMID 34257820
- PAK4 (p21 (RAC1) activated kinase 4): Luciferase reporter assay, qRT-PCR, Western blot; PMID 26399456

Weak evidence from HITS-CLIP, PMID 19536157 (2):
- PHF8 (PHD finger protein 8)
- FXN (frataxin)

Weak evidence from HITS-CLIP, PMID 23313552 (3):
SLC30A6 CCDC80 CNEP1R1

Weak evidence from HITS-CLIP, PMID 23824327 (7):
E2F2, VTA1, FMC1-LUC7L2, OCIAD2, ZNF384, PRECSIT, LUC7L2

Weak evidence from PAR-CLIP, HITS-CLIP, PMID 21572407 (1):
FGF2

Weak evidence from PAR-CLIP, PMID 20371350 (7):
ATF7IP DDIT4 EFHD2 PEDS1 PEDS1-UBE2V1 QKI UBE2V1

Weak evidence from PAR-CLIP, PMID 21572407 (13):
FICD ZNF585B TMEM161B RBM43 VPS33A CEP55 TSPAN3 GOLIM4 CSNK1A1 STC2 CDK17 BLOC1S6 TOR1AIP2

Weak evidence from PAR-CLIP, PMID 22012620 (5):
HSD17B12, TMEM18, GFPT2, TAF1D, ETNK1

Weak evidence from PAR-CLIP, PMID 22100165 (4):
- ARL15 (ARF like GTPase 15)
- CCDC59 (coiled-coil domain containing 59)
- COL4A5 (collagen type IV alpha 5 chain)
- SOD2 (superoxide dismutase 2)

Weak evidence from PAR-CLIP, PMID 22291592 (4):
- ID2 (inhibitor of DNA binding 2)
- RGS17 (regulator of G protein signaling 17)
- KMT2A (lysine methyltransferase 2A)
- UNC5C (unc-5 netrin receptor C)

Weak evidence from PAR-CLIP, PMID 23446348 (1):
- CREBZF (CREB/ATF bZIP transcription factor)

Weak evidence from PAR-CLIP, PMID 23592263 (21):
WNK2, MTRF1L, PNRC1, CSRP2, ZXDB, NKAPD1, UCK2, FOXK2, MAP3K4, MCOLN2, NACC1, PKM, LIN54, SGPL1, TAB2, HLA-B, GNAS, TMED5, PAQR5, COX10, RGMB

Weak evidence from PAR-CLIP, PMID 24398324 (1):
GGA3

Weak evidence from PAR-CLIP, PMID 26701625 (2):
- FKBP14 (FKBP prolyl isomerase 14)
- DDX39B (DExD-box helicase 39B)

Weak evidence from PAR-CLIP, PMID 27292025 (9):
ACER2, MCCC2, MLF2, NOL10, SMYD4, SYNGR2, WDR17, ZDHHC24, ZNF106

microRNA: hsa-miR-199b-3p
